Alternations of signal pathway of MYC in breast cancer tumorigenesis
MYC dysfunction modulates stemness and tumorigenesis in breast cancer. Yiqiu Liu, et al. Int J Biol Sci. 2021;17(1):178-187. PMC7757029, F3

The alternations of signal pathway of MYC in breast cancer tumorigenesis. (A) Signaling pathways that MYC participates in among different subtypes of breast cancer in KEGG database. (B and C) Protein interaction networks displaying the transcription factors regulating MYC and MYC targets respectively, under the restrictions of breast cancer (red) and pathways in cancer (blue) in STRING database.

Automatic matches of the figure's words to Homo sapiens gene names (unchecked): HEY, LRP6, LRP5, FOS, KRAS, CTNNB1, SP1, JUN, MYC, TP53, ESR1, CDK4, APC, RB1, CDK6, CCND1, LEF1, E2F1
